Organism: Caulobacterales
Source: RegPrecise 3
Regulator type: Transcription factor
Regulation mode: repressor
Genomes: Caulobacter crescentus CB15 (5 genes); Caulobacter segnis ATCC 21756 (5 genes)
Most common sites: GTTTGACCAAATGGTCCAGA, TCTGGACCATTTGGTCAAAC, GTTTGACCAAATGGTCCAAA, TTTGGACCATTTGGTCAAAC

Regulated gene orthologs, most conserved first:
- rutR (Transcriptional regulator RutR of pyrimidine catabolism, TetR family): 2 of 2 genomes (CC2794, Cseg_2077)
- rutB (Peroxyureidoacrylate / ureidoacrylate amido hydrolase): 2 of 2 genomes (CC2795, Cseg_2078)
- rutC (Aminoacrylate peracid reductase): 2 of 2 genomes (CC2796, Cseg_2079)
- rutD (Aminoacrylate hydrolase): 2 of 2 genomes (CC2797, Cseg_2080)
- rutA (Pyrimidine oxygenase): 2 of 2 genomes (CC2798, Cseg_2081)

Regulog: RutR - Caulobacterales
Biological process: Pyrimidine utilization
Effector: Uracil
Regulator family: TetR
